Left side:
- argipressin [argipressin(2+)] (outside): CHEBI:194507; formula C46H67N15O12S2, charge 2; SMILES NC(=[NH2+])NCCC[C@H](NC(=O)[C@@H]1CCCN1C(=O)[C@@H]1CSSC[C@H]([NH3+])C(=O)N[C@@H](Cc2ccc(O)cc2)C(=O)N[C@@H](Cc2ccccc2)C(=O)N[C@@H](CCC(N)=O)C(=O)N[C@@H](CC(N)=O)C(=O)N1)C(=O)NCC(N)=O
Right side:
- argipressin [argipressin(2+)] (inside): CHEBI:194507; formula C46H67N15O12S2, charge 2; SMILES NC(=[NH2+])NCCC[C@H](NC(=O)[C@@H]1CCCN1C(=O)[C@@H]1CSSC[C@H]([NH3+])C(=O)N[C@@H](Cc2ccc(O)cc2)C(=O)N[C@@H](Cc2ccccc2)C(=O)N[C@@H](CCC(N)=O)C(=O)N[C@@H](CC(N)=O)C(=O)N1)C(=O)NCC(N)=O
Reaction SMILES (left to right): NC(=[NH2+])NCCC[C@H](NC(=O)[C@@H]1CCCN1C(=O)[C@@H]1CSSC[C@H]([NH3+])C(=O)N[C@@H](CC2=CC=C(O)C=C2)C(=O)N[C@@H](CC2=CC=CC=C2)C(=O)N[C@@H](CCC(N)=O)C(=O)N[C@@H](CC(N)=O)C(=O)N1)C(=O)NCC(N)=O>>NC(=[NH2+])NCCC[C@H](NC(=O)[C@@H]1CCCN1C(=O)[C@@H]1CSSC[C@H]([NH3+])C(=O)N[C@@H](CC2=CC=C(O)C=C2)C(=O)N[C@@H](CC2=CC=CC=C2)C(=O)N[C@@H](CCC(N)=O)C(=O)N[C@@H](CC(N)=O)C(=O)N1)C(=O)NCC(N)=O
Status: approved, transport across a membrane, chemically balanced.

Enzymes curated in Swiss-Prot (4 proteins, 4 organisms):
- Homo sapiens (Human): SLCO3A1, Solute carrier organic anion transporter family member 3A1 (Q9UIG8; physiological direction left-to-right; experimental; PMID:16971491)
- Bos taurus (Bovine): SLCO3A1, Solute carrier organic anion transporter family member 3A1 (Q8HYW2; physiological direction left-to-right; by similarity)
- Mus musculus (Mouse): Slco3a1, Solute carrier organic anion transporter family member 3A1 (Q8R3L5; physiological direction left-to-right; by similarity)
- Rattus norvegicus (Rat): Slco3a1, Solute carrier organic anion transporter family member 3A1 (Q99N02; physiological direction left-to-right; by similarity)

Literature: PMID:16971491

These participants make up RHEA:75979: argipressin(out) = argipressin(in)
